Organism: Homo sapiens
Source: Vesiclepedia, tissue

Members (6):
FLOT1, FLOT2, HSPA4, MAP1LC3B, PDCD6IP, TFRC

Category: Embryonic kidney cells 